Ackermannviridae DNA helicase subunit of helicase-primase complex
KEGG ortholog K26848

## Functional classification
KEGG Orthology (KO) > Not Included in Pathway or Brite > Unclassified: genetic information processing > Viral proteins
